Organism: Homo sapiens
Assembly: Heterotrimer

Components:
PPP2R1A (Serine/threonine-protein phosphatase 2A 65 kDa regulatory subunit A alpha isoform, UniProt P30153), 1 copy
PPP2CA (Serine/threonine-protein phosphatase 2A catalytic subunit alpha isoform, UniProt P67775), 1 copy
PPP2R2B (Serine/threonine-protein phosphatase 2A 55 kDa regulatory subunit B beta isoform, UniProt Q00005), 1 copy

Comment: PSI-XML 2.5 interaction id 4355
EC: 3.1.3.16
Rhea reactions: RHEA:47004, RHEA:20629
Evidence: physical interaction evidence used in manual assertion (ECO:0000353); intact:EBI-16802856
References: PMID 17274953

Complex: Serine/threonine-protein phosphatase 2A complex, B55 beta variant
Complex Portal accession: CPX-26586

Serine/threonine protein phosphatase complex with a central role in the control of cell cycle progression through mitosis. It also regulates the entry into mitosis at the G2/M checkpoint.

Properties: PP2A enzymes consist of heterotrimeric phosphatases comprise an elongated scaffolding “A” subunit, a catalytic “C” subunit, and a substrate-determining regulatory “B” subunit. The C subunit anchors at the C-terminal region of the A subunit, with its carboxyl-terminus sandwiched between the A and B subunits. The B subunit interacts with the N-terminal region of the A subunit.

Gene Ontology: protein phosphatase type 2A complex (GO:0000159); protein serine/threonine phosphatase activity (GO:0004722)